Curated chemical-gene interactions, Comparative Toxicogenomics Database
Organism: Homo sapiens

Interactions in context:
- the compound inhibits the reaction [2-chloroethyl ethyl sulfide results in increased phosphorylation of LIG1 protein] (PMID 16700562)

Compound: N(6),N(6)-dimethyladenine (MeSH C001020)
